D-glycero-alpha-D-manno-Heptose 7-phosphate (cpd21118) in ModelSEED biochemistry

formula C7H13O10P, charge -2, mass 290.0; SMILES O=P([O-])([O-])OC[C@@H](O)[C@H]1O[C@H](O)[C@@H](O)[C@@H](O)[C@@H]1O; InChIKey SDADNVAZGVDAIM-QTNLNCNHSA-L

Synonyms: (5R)-5-[(1R)-1-hydroxy-2-(phosphonatooxy)ethyl]-alpha-D-lyxopyranose; D-glycero-alpha-D-manno-heptose-7-phosphate

KEGG C19878; MetaCyc CPD-12542; ChEBI 60203

Formed in:
- Sedoheptulose7-phosphate <=> D-glycero-alpha-D-manno-Heptose 7-phosphate (rxn16611, EC 5.3.1.28)
- 2 Sedoheptulose7-phosphate <=> D-Glycero-D-manno-heptose7-phosphate + D-glycero-alpha-D-manno-Heptose 7-phosphate (rxn49796)
Consumed in:
- ATP + D-glycero-alpha-D-manno-Heptose 7-phosphate <=> ADP + H+ + D-glycero-alpha-D-manno-Heptose 1,7-bisphosphate (rxn16612, EC 2.7.1.168)